Enzyme: UDP-arabinopyranose mutase
EC 5.4.99.30
Class: Isomerases > Intramolecular transferases > Transferring other groups
Systematic name: UDP-arabinopyranose pyranomutase
Also called: Os03g40270 protein; UAM1; UAM3; RGP1; RGP3; OsUAM1; OsUAM2; Os03g0599800 protein; Os07g41360 protein

## Reaction
- UDP-beta-L-arabinofuranose = UDP-beta-L-arabinopyranose

## Reactions in KEGG
- UDP-L-arabinose <=> UDP-L-arabinofuranose (R09009)

## Substrates
- UDP-beta-L-arabinofuranose

## Products
- UDP-beta-L-arabinopyranose

## Pathways
- Amino sugar and nucleotide sugar metabolism (map00520)
- Metabolic pathways (map01100)

## Comment
- The reaction is reversible and at thermodynamic equilibrium the pyranose form is favored over the furanose form (90:10) [1].

## Orthologs
- reversibly glycosylated polypeptide / UDP-arabinopyranose mutase (RGP, UTM, K13379): Arabidopsis RGP1, RGP3, RGP2, RGP5, RGP4

## History
- EC 5.4.99.30 created 2011

## References
- Konishi T et al. A plant mutase that interconverts UDP-arabinofuranose and UDP-arabinopyranose. Glycobiology 17:345-54 (2007) PMID:17182701
- Konishi T et al. An arginyl residue in rice UDP-arabinopyranose mutase is required for catalytic activity and autoglycosylation. Carbohydr Res 345:787-91 (2010) PMID:20149347
- Konishi T et al. Purification and biochemical characterization of recombinant rice UDP-arabinopyranose mutase generated in insect cells. Biosci Biotechnol Biochem 74:191-4 (2010) PMID:20057139
